# Acer2, alkaline ceramidase 2 (Mus musculus)

Lipid-related gene in the LIPID MAPS Proteome Database (LMP001507). Gene ID 230379. UniProt Q8VD53.

Synonyms: 2410116I05Rik; Asah3l; CRG-L1; maCER2
Map Location: 4 C4 4
EC Number: 3.5.1.23
Catalytic Activity: N-acylsphingosine + H(2)O = a carboxylate + sphingosine.
Enzyme Regulation: Specifically activated by lumenal, but not cytosolic Ca(2+). {ECO:0000250}.
Function: Hydrolyzes the sphingolipid ceramide into sphingosine and free fatty acid. Unsaturated long-chain ceramides are the best substrates, saturated long-chain ceramides and unsaturated very long-chain ceramides are good substrates, whereas saturated very long-chain ceramides and short-chain ceramides were poor substrates. Inhibits the maturation of protein glycosylation in the Golgi complex, including that of integrin beta-1 (ITGB1) and of LAMP1, by increasing the levels of sphingosine. Inhibits cell adhesion by reducing the level of ITGB1 in the cell surface. May have a role in cell proliferation and apoptosis that seems to depend on the balance between sphingosine and sphingosine-1- phosphate. {ECO:0000250}.
Similarity: Belongs to the alkaline ceramidase family. {ECO:0000305}.
Subcellular Location: Golgi apparatus membrane {ECO:0000250}; Multi-pass membrane protein {ECO:0000250}.
KEGG pathways: Sphingolipid metabolism
BioCyc pathways: sphingosine and sphingosine-1-phosphate metabolism
Reactome pathways: Sphingolipid de novo biosynthesis
GO function: dihydroceramidase activity (IEA)
GO process: activation of cysteine-type endopeptidase activity involved in apoptotic process (IEA); cellular response to drug (IEA); ceramide metabolic process (IEA); negative regulation of cell adhesion mediated by integrin (IEA); negative regulation of cell-matrix adhesion (IEA); negative regulation of protein glycosylation in Golgi (IEA); positive regulation of cell death (IEA); positive regulation of cell proliferation (IEA); response to retinoic acid (IEA); sphingosine biosynthetic process (IEA)
GO component: integral component of Golgi membrane (IEA)
Domains: Ceramidase